MNXR185076: 4alpha-formyl-4beta-methyl-5alpha-cholesta-8,24-dien-3beta-ol 4-hydroxylase

Reaction: 2 FERRICYTOCHROME-B5 (MNXM726595) + 4beta-methylzymosterol-4alpha-carboxylate (MNXM732410) + H2O (WATER) = 2 FERROCYTOCHROME-B5 (MNXM726613) + O2 (MNXM735438) + 4beta-methylzymosterol-4alpha-carbaldehyde (MNXM739477)
Not balanced or not checked.

The same reaction in each source database:
- ModelSEED rxn43309 (4alpha-formyl-4beta-methyl-5alpha-cholesta-8,24-dien-3beta-ol 4-hydroxylase): O2 + H+ + 4alpha-formyl-4beta-methyl-5alpha-cholesta-8,24-dien-3beta-ol + 2 FERROCYTOCHROME-B5 = H2O + 4alpha-Methylzymosterol-4-carboxylate + 2 FERRICYTOCHROME-B5
